Possible Homo sapiens genes, matched automatically to the figure's text: APOA1, APOC3, APOM, SMS, LDLR, HMGCR, TG, PPARA, CYP7A1, APOA5, FAS, SCD, ACSL1

Caption: HBV-induced lipid metabolism changes in hepatocytes. HBV infection, replication, and expression in hepatocytes can change hepatic lipid metabolic pathways in many aspects. In HBV-transfected cell lines, HBV-transgenic mice or liver specimens from CHB patients, transcriptional factors (TF), and genes related to hepatic lipogenesis have changed much. Enhanced activation of LXR and SREBP1c increased downstream lipogenesis genes, including FAS, ACC, SCD, et al., and promoted free fatty acid (FFA) biosynthesis and lipogenesis (; ; ; ; ; ; ). On the other hand, activation of LXR, C/EBP, PPARα and PPARγ can also increase FFA oxidation through adinonectin, or other ways (; ). Simultaneously, phosphatidylcholine synthesis was enhanced too (). The key TF SREBP2 and enzyme HMGCR in the cholesterol synthesis pathway were stimulated by HBV replication or HBx protein, inducing increased cholesterol uptake and synthesis in hepatocytes (; ). The interaction between HBV and NTCP facilitated CYP7A1 expression and bile acid biosynthesis (; ; ). Moreover, HBV replication decreased the expression of several types of apolipoprotein (Apo), including ApoA1 (; ; ), ApoA5 (), ApoB100 (), or ApoC3 (), and repressed synthesis of HDL, LDL, VLDL in hepatocytes (). While expression of ApoE () or ApoM () increased after HBV infection. Changes in hepatic lipid metabolism induced changed lipid levels in peripheral blood, including increased SFA and MUFA (), decreased ApoA1, ApoA5, ApoB100, or ApoC3 (; ; ; , ; ), or increased ApoE or ApoM (; ). However, the level of TG and TC showed a decrease in CHB patients compared to normal controls (; ; ). The expression of genes in the red circle was increased, while that in the green circle was decreased. (ACBP, acetyl-CoA binding protein; ACC, acetyl-CoA carboxylase; ACSL, long-chain fatty acyl-CoA synthetase; Apo, apolipoprotein; C/EBPα, CCAAT/enhancer-binding protein; CYP7A1, cholesterol 7α-hydroxylase; FA, fatty acid; FABP, Fatty acid-binding protein; FAS, Fatty acid synthetase; HBV, hepatitis B virus; FAO, fatty acid oxidation; FXR, farnesoid X receptor; HBx, hepatitis B virus X protein; HBc, hepatitis B virus core protein; HDL, high density lipoprotein; HMGCR, hydroxymethylglutaryl coenzyme A reductase; LDL, low density lipoprotein; LDLR, low density lipoprotein receptor; LXR, liver X receptor; MUFA, monounsaturated fatty acid; NTCP, Na/taurocholate cotransporter; PL, phospholipid; PPAR, peroxisome proliferators-activated receptor; RXR, retinoid X receptor; SCD, stearoyl-CoA desaturase; SFA, saturated fatty acid; SM, Sphngomyelin; SREBP1c, sterol-regulatory element-binding protein1c; SREBP2, sterol regulatory element-binding protein 2; TC, total cholesterol; TG, triglyceride; VLDL, very low density lipoprotein).
Paper: Multifaceted Interaction Between Hepatitis B Virus Infection and Lipid Metabolism in Hepatocytes: A Potential Target of Antiviral Therapy for Chronic Hepatitis B. Jiaxuan Zhang, et al. Front Microbiol. 2021;12:636897. PMC7991784, F1
Pathway figure: HBV-induced lipid metabolism changes in hepatocytes
